Text mining of the figure suggests these Caenorhabditis elegans genes: brc-1, rad-51, rfs-1, rip-1, sws-1, brc-2, dss-1, brd-1, rpa-1, rpa-2

Caption: Factors involved in formation of RAD-51 presynaptic filament.BRC-1 — BRCA1 homolog. BRD-1 — BARD1 homolog. Both proteins act in upstream signalling pathway and/or possibly downstream to promote RAD-51 loading/stabilization. BRC-2 — BRCA2 homolog acts possibly in conjunction with DSS-1 to recruit and nucleate RAD-51 clusters to ssDNA and promote replication protein A (RPA) displacement. These clusters are stabilized via TR2 domain of BRC-2. The growth of RAD-51 filament from initial nucleating events helps to form nascent filaments. These are bound and stabilized by RFS-1/RIP-1/SWS-1 (RAD-51 paralog-Shu) complex. ATPase activity of RFS-1 allows the complex to dissociate to allow iterative cycles of stabilization and growth. This ‘proof-reads’ RAD-51 into long filaments capable of searching for homologous sequence within sister chromatid and subsequent strand invasion to form displacement loop (D-loop). Domains found within each protein are shown. OB — oligosaccharide binding domain. Wh — winged-helix domain. NLS — nuclear localization signal. RING — really interesting new gene. BRCT — BRCA1 C terminus. Size of each polypeptide is indicated in aa.
Paper: Mechanism of mitotic recombination: insights from C. elegans. Ondrej Belan, et al. Curr Opin Genet Dev. 2021 Dec;71:10-18. PMC8683258, F2
Pathway figure: Mitotic recombination: insights from C. elegans
